Protein lipoylation via endogenous pathway in Idiomarina loihiensis (strain ATCC BAA-735 / DSM 15497 / L2-TR)

Class: Protein modification

Sub-pathway: protein N(6)-(lipoyl)lysine from octanoyl-[acyl-carrier-protein]
Step 1 of 2: Octanoyltransferase, gene lipB (IL0959), UniProt Q5QYE6, EC 2.3.1.181
  octanoyl-[ACP] + L-lysyl-[protein] = N(6)-octanoyl-L-lysyl-[protein] + holo-[ACP] + H(+) [RHEA:17665]
  Location: Cytoplasm
  Function: Catalyzes the transfer of endogenously produced octanoic acid from octanoyl-acyl-carrier-protein onto the lipoyl domains of lipoate-dependent enzymes. Lipoyl-ACP can also act as a substrate although octanoyl-ACP is likely to be the physiological substrate.
  Evidence for the pathway: by sequence model
Step 2 of 2: Lipoyl synthase, gene lipA (IL0960), UniProt Q5QYE5, EC 2.8.1.8
  [[Fe-S] cluster scaffold protein carrying a second [4Fe-4S](2+) cluster] + N(6)-octanoyl-L-lysyl-[protein] + 2 oxidized [2Fe-2S]-[ferredoxin] + 2 S-adenosyl-L-methionine + 4 H(+) = [[Fe-S] cluster scaffold protein] + N(6)-[(R)-dihydrolipoyl]-L-lysyl-[protein] + 4 Fe(3+) + 2 hydrogen sulfide + 2 5'-deoxyadenosine + 2 L-methionine + 2 reduced [2Fe-2S]-[ferredoxin] [RHEA:16585]
  Cofactors: [4Fe-4S] cluster
  Location: Cytoplasm
  Evidence for the pathway: by sequence model
